SIP3 regulon
Saccharomyces cerevisiae S288c, YEASTRACT+

Systematic name: YNL257C
Product: Sip3p
Targets: 66 genes: 0 with DNA binding evidence, 66 with expression evidence, 0 with both
Sign: positive means that the factor raises the gene's expression

Microarray analysis - WT vs TF Deletion (indirect evidence; Reimand 2010, PMID 20385592). Strain BY4741; S288C; R1158. Condition: Standard YPD conditions Dataset ewxtracted from The Longhorn Array Database (LAD). Transcription factor gene deletion. Genes negatively regulated (15):
URH1, YGL188C, COX4, RPT6, CLD1, SAP185, RSO55, CTR3, MSS1, RCH1, ARG80, YOR024W, ATG21, YPR170C, ZAP1

Beta-gal - wt vs TF mutant (indirect evidence; PMID 40816512). Strain BY4743. Condition: YPD medium. Genes positively regulated (1):
CMK2

Beta-gal - wt vs TF mutant (indirect evidence; PMID 40816512). Strain BY4743. Condition: YPD medium + 0.2M CaCl2 (calcium stress). Genes positively regulated (1):
CMK2

Microarray analysis - WT vs TF Deletion (indirect evidence; Reimand 2010, PMID 20385592). Strain BY4741; S288C; R1158. Condition: Standard YPD conditions Dataset ewxtracted from The Longhorn Array Database (LAD). Transcription factor gene deletion. Genes positively regulated (51):
OPY1, BEM1, YCR049C, YDL241W, IPT1, UPC2, PRB1, SMB1, NUP145, RTS3, BUD32, HUA1, ARN1, MSH1, YCK1, CRP1, PRM5, YIL067C, EFM4, PIR5, SRY1, FAT3, GPT2, ICT1, YPS1,
NCW2, YLR345W, ARP9, LAF1, TDA1, DIA1, YMR316C-A, PAU19, PCL1, SIP3, FOL1, APJ1, CMK2, TMC1, SPR1, RCN2, YOR385W, PRM4, SWI1, DIB1, VPS69, SAW1, PIN4, RCR1, YBR071W,
IMP21
